# CoQ-cytochrome c reductase-Mitochondrial respiratory chain complex III
Type: complex
Organism: Homo sapiens
Identifier: SIGNOR-C279
Members: UQCRQ, UQCR11, MT-CYB, UQCRH, CYC1, UQCRB, UQCRC2, UQCRC1, UQCRFS1, UQCR10

Targets:
CoQ-cytochrome c reductase-Mitochondrial respiratory chain complex III (complex) up-regulates Respiratory electron transport chain (phenotype) (indirect). PMID 30030361
CoQ-cytochrome c reductase-Mitochondrial respiratory chain complex III (complex) up-regulates the activity of CYCS by chemical modification. PMID 14977419
CoQ-cytochrome c reductase-Mitochondrial respiratory chain complex III (complex) up-regulates the quantity of coenzyme Q10 (small molecule) by chemical modification. PMID 14977419
CoQ-cytochrome c reductase-Mitochondrial respiratory chain complex III (complex) down-regulates the quantity of ubiquinol-10 (small molecule) by chemical modification. PMID 14977419
CoQ-cytochrome c reductase-Mitochondrial respiratory chain complex III (complex) up-regulates the quantity of hydron (chemical) by relocalization. PMID 14977419